Early MK
Organism: Homo sapiens
Source: CellTypist, cell subtype

Members (6):
- CCDC175, CMTM5, CTAG2, PF4, SELP, TRAV24